Regulon: SAG1910 regulon
Organism: Streptococcus dysgalactiae subsp. equisimilis GGS_124
Source: RegPrecise 3
Regulator type: Transcription factor
Regulation mode: repressor
Size: 2 genes in 2 operons
Method: comparative genomics reconstruction; positions are relative to the first gene's start codon
Biological process: unknown
Regulator family: MarR
Regulator locus tag: SDEG_0248
Regulog: SAG1910 - Streptococcaceae

Regulated operons:
- SDEG_0249. Site: AATAACTACATAGTAATA at -50 (score 5.7). Genes: SDEG_0249: Predicted NADPH-dependent FMN reductase.
- SAG1910. Site: TAATACTAATCAGTGACA at -41 (score 4.8). Genes: SAG1910 (SDEG_0248): Predicted transcriptional regulator, MarR family.
